# C1b-C1c:*-O1a:C2b+C8y-C3b+C8y; C2b-C3b:*-*:C1b+N2b-C1c+N3a; N2b-N3a:O1b-*:C2b-C3b
KEGG reaction class RC01713 (atom-type changes at the reaction centre, the different atoms and the matched atoms)

## Substrate-product pairs
* Mandelonitrile / (Z)-Phenylacetaldehyde oxime
* Mandelonitrile / (E)-Phenylacetaldoxime

## Reactions
* (Z)-Phenylacetaldehyde oxime + NADPH + Oxygen + H+ <=> Mandelonitrile + NADP+ + 2 H2O (R10637)
* (E)-Phenylacetaldoxime + [Reduced NADPH---hemoprotein reductase] + Oxygen <=> Mandelonitrile + [Oxidized NADPH---hemoprotein reductase] + 2 H2O (R11732)
